Saccharomyces cerevisiae S288C: enzymatic reactions outside pathways, EC 2.5

Source: YeastPathways

Reactions:
- S-adenosyl-L-methionine + 4-demethylwyosine37 in tRNAPhe => S-methyl-5'-thioadenosine + 7-[(3S)-3-amino-3-carboxypropyl]-4-demethylwyosine37 in tRNAPhe + H+ (EC 2.5.1.114; RXN-14518)
   enzyme: tRNA 4-demethylwyosine α-amino-α-carboxypropyltransferase, encoded by TYW2 (YML005W); evidence: experimental, PMID 16005430
- all-trans-hexaprenyl diphosphate + 4-aminobenzoate => 3-hexaprenyl-4-aminobenzoate + diphosphate (EC 2.5.1.39; RXN-14291)
   enzyme: 4-aminobenzoate:hexaprenyl-diphosphate hexaprenyltransferase, encoded by COQ2 (YNR041C); evidence: experimental, PMID 1740455, 20534343, 20592037, 21944752
- O-acetyl-L-serine + hydrogen selenide => L-selenocysteine + acetate + H+ (EC 2.5.1.47; RXN-12726)
   enzyme: bifunctional cysteine synthase/O-acetylhomoserine aminocarboxypropyltransferase, encoded by MET17 (YLR303W)
   enzyme: cysteine synthase, encoded by YGR012W
- 2-[(2R,5Z)-2-carboxy-4-methylthiazol-5(2H)-ylidene]ethyl phosphate + 4-amino-2-methyl-5-(diphosphomethyl)pyrimidine + 2 H+ <=> thiamine phosphate + CO2 + diphosphate (EC 2.5.1.3; RXN-12611)
   enzyme: bifunctional hydroxyethylthiazole kinase/thiamine-phosphate diphosphorylase, encoded by THI6 (YPL214C)
- 2-(2-carboxy-4-methylthiazol-5-yl)ethyl phosphate + 4-amino-2-methyl-5-(diphosphomethyl)pyrimidine + 2 H+ <=> thiamine phosphate + CO2 + diphosphate (EC 2.5.1.3; RXN-12610)
   enzyme: bifunctional hydroxyethylthiazole kinase/thiamine-phosphate diphosphorylase, encoded by THI6 (YPL214C)
- spermidine + an [eIF5A-precursor]-lysine => an [eIF5A-precursor]-deoxyhypusine + propane-1,3-diamine + H+ (EC 2.5.1.46; 2.5.1.46-RXN)
   enzyme: deoxyhypusine synthase, encoded by DYS1 (YHR068W)
- O-acetyl-L-serine + thiosulfate <=> H+ + S-sulfo-L-cysteine + acetate (EC 2.5.1.144; SULFOCYS-RXN)
   enzyme: cysteine synthase, encoded by YGR012W
- L-cysteine + O-succinyl-L-homoserine <=> H+ + succinate + L-cystathionine (EC 2.5.1.48; O-SUCCHOMOSERLYASE-RXN)
   enzyme: cystathionine gamma-synthase, encoded by YML082W, YLL058W
   enzyme: cystathionine gamma-lyase, encoded by CYS3 (YAL012W)
   enzyme: cystathionine γ-synthase, encoded by STR2 (YJR130C); evidence: experimental, PMID 10821189, 1732168
- O-acetyl-L-homoserine + methanethiol => H+ + acetate + L-methionine (EC 2.5.1.49; O-ACETYLHOMOSERINE-THIOL-LYASE-RXN)
   enzyme: bifunctional cysteine synthase/O-acetylhomoserine aminocarboxypropyltransferase, encoded by MET17 (YLR303W)
- ferroheme b + (2E,6E)-farnesyl diphosphate + H2O => ferroheme o + diphosphate (EC 2.5.1.141; HEMEOSYN-RXN)
   enzyme: heme o synthase, encoded by COX10 (YPL172C); evidence: experimental, PMID 8118433
- 1-chloro-2,4-dinitrobenzene + glutathione => H+ + 2,4-dinitrophenyl-S-glutathione + chloride (EC 2.5.1.18; GST-RXN)
   enzyme: glutathione transferase, encoded by GTT2 (YLL060C); Km 1-chloro-2,4-dinitrobenzene 200 µM, glutathione 5000 µM; evidence: experimental, PMID 9792709
   enzyme: glutathione transferase, encoded by GTT1 (YIR038C); Km 1-chloro-2,4-dinitrobenzene 3300 µM, glutathione 600 µM; evidence: experimental, PMID 9792709
- dimethylallyl diphosphate + an adenosine37 in tRNA => N6-(3-methylbut-2-en-1-yl)-adenosine37 in tRNA + diphosphate (EC 2.5.1.75; RXN0-6274)
   enzyme: transfer RNA isopentenyl transferase, encoded by MOD5 (YOR274W)
- (2E,6E)-farnesyl diphosphate + 13 isopentenyl diphosphate => di-trans, poly-cis-polyprenyl diphosphate (C80) + 13 diphosphate (EC 2.5.1.87; RXN-9969)
   enzyme: cis-prenyltransferase, gene not recorded (protein CPX-166)
- O-succinyl-L-homoserine + hydrogen sulfide <=> H+ + L-homocysteine + succinate (EC 2.5.1.48; RXN-9384)
   enzyme: cystathionine gamma-synthase, encoded by STR2 (YJR130C)
- L-cysteine + O-phospho-L-homoserine => L-cystathionine + phosphate (EC 2.5.1.48; CYSPH-RXN)
   enzyme: cystathionine gamma-synthase, encoded by STR2 (YJR130C)
- geranylgeranyl diphosphate + a protein that ends with a CaaL sequence => a geranylgeranylated protein that ends with a CaaL sequence + diphosphate (EC 2.5.1.59; RXN-3701)
   enzyme: protein geranylgeranyltransferase type I, gene not recorded (protein CPX-1635)
- S-adenosyl-L-methionine + an 18S rRNA N1-methylpseudouridine => S-methyl-5'-thioadenosine + an N1-methyl-N3-aminocarboxypropyl-pseudouridine in 18S rRNA + H+ (EC 2.5.1; RXN-22911)
   enzyme: 18S rRNA aminocarboxypropyltransferase, encoded by TSR3 (YOR006C); evidence: experimental, PMID 27084949
- O-acetyl-L-serine + hydrogen sulfide <=> H+ + L-cysteine + acetate (EC 2.5.1.47; ACSERLY-RXN)
   enzyme: bifunctional cysteine synthase/O-acetylhomoserine aminocarboxypropyltransferase, encoded by MET17 (YLR303W)
   enzyme: cysteine synthase, encoded by YGR012W
- all-trans-octaprenyl diphosphate + 4-hydroxybenzoate => 4-hydroxy-3-octaprenylbenzoate + diphosphate (EC 2.5.1.39; 4OHBENZOATE-OCTAPRENYLTRANSFER-RXN)
   enzyme: 4-hydroxybenzoate octaprenyltransferase, encoded by COQ2 (YNR041C)
- 2 geranylgeranyl diphosphate + a protein that ends with an CCXX sequence => a geranylgeranylated protein that ends with a CCXX sequence + 2 diphosphate (EC 2.5.1.60; RXN-19997)
   enzyme: Rab geranylgeranyltransferase, gene not recorded (protein CPX-1636)
- 2 geranylgeranyl diphosphate + a protein that ends with an XCXC sequence => a geranylgeranylated protein that ends with a XCXC sequence + 2 diphosphate (EC 2.5.1.60; RXN-19996)
   enzyme: Rab geranylgeranyltransferase, gene not recorded (protein CPX-1636)
- 2 geranylgeranyl diphosphate + a protein that ends with an XXCC sequence => a geranylgeranylated protein that ends with a XXCC sequence + 2 diphosphate (EC 2.5.1.60; RXN-19995)
   enzyme: Rab geranylgeranyltransferase, gene not recorded (protein CPX-1636)
- O-succinyl-L-homoserine + methanethiol <=> L-methionine + succinate + H+ (EC 2.5.1.48; RXN-18602)
   enzyme: cystathionine gamma-synthase, encoded by STR2 (YJR130C)
- 2 (2E,6E)-farnesyl diphosphate + NAD(P)H + H+ <=> squalene + 2 diphosphate + NAD(P)+ (EC 2.5.1.21; RXN-13162)
   enzyme: squalene synthase, encoded by ERG9 (YHR190W); evidence: experimental, PMID 3805037, 8239656
- a protein that ends with a CaaX sequence + (2E,6E)-farnesyl diphosphate => a farnesylated protein that ends with a CaaX sequence + diphosphate (EC 2.5.1.58; RXN-17573)
   enzyme: protein farnesyltransferase, gene not recorded (protein CPX-1634)
- FMNH2 + dimethylallyl phosphate => prenylated FMNH2 + phosphate (EC 2.5.1.129; RXN-16937)
   enzyme: flavin prenyltransferase, encoded by PAD1 (YDR538W); evidence: experimental, PMID 26083754
